Leukotriene B4 receptor 1 (gene LTB4R, UniProt Q3T181, BMDBP01891)

Organism: Bos taurus
Type: enzyme
General function: Involved in G-protein coupled receptor protein signalin
Specific function: Receptor for extracellular ATP > UTP and ADP. The activity of this receptor is mediated by G proteins which activate a phosphatidylinositol-calcium second messenger system. May be the cardiac P2Y receptor involved in the regulation of cardiac muscle contraction through modulation of L-type calcium currents. Is a receptor for leukotriene B4, a potent chemoattractant involved in inflammation and immune response (By similarity).

Associated metabolites:
Leukotriene B4; ADP